WNT Signaling
Organism: Homo sapiens
SIGNOR pathway: SIGNOR-WNTView

The Wnt signaling pathway is a conserved pathway in animals, that directs cell proliferation, cell polarity and cell fate determination during embryonic development and tissue homeostasis. The extracellular Wnt signal stimulates several intra-cellular signal transduction cascades. The three best-characterized WNT pathways are shown: the canonical or Wnt/Beta-catenin dependent pathway and the non-canonical or Beta-catenin-independent pathway, that can be divided into the Planar Cell Polarity pathway, which is prominently involved in the regulation of cell polarity, cell motility and morphogenetic movements; and the Wnt/Ca2+ pathway, which regulates the transcription of genes controlling cell fate and cell migration.

Causal relations, from stimulus to outcome:
- WNT7A (Protein Wnt-7a) down-regulates Proliferation (phenotype) (indirect).
  Evidence (PMID 15705594; Homo sapiens, NCI-H2122 cell): Transfected Wnt-7a and Fzd-9 inhibit proliferation of NSCLC cells.
  Evidence (PMID 31886205; Homo sapiens, HEP-3B cell): These results suggest that Wnt7a represses growth of liver cancer Hep3B cells.
- WNT7A up-regulates the activity of PRKACA (indirect).
  Evidence (PMID 21902831; Homo sapiens, skeletal muscle): Wnt1 and wnt7a stimulation of precursor cells activates protein kinase a (pka), which, through the phosphorylation of creb, induces the expression of the myogenic transcription factors myf5, myod and pax3, resulting in the myogenic commitment of embryonic precursors.
- WNT7A up-regulates the activity of LRP5 by binding.
  Evidence (PMID 15578921; Homo sapiens): Wnt proteins bind to the frizzled receptors and lrp5/6 co-receptors, and through stabilizing the critical mediator betBeta-catenin, initiate a complex signaling cascade that plays an important role in regulating cell proliferation and differentiation.
- WNT7A up-regulates the activity of Frizzled (protein family) by binding.
  Evidence (PMID 15578921; Homo sapiens): Wnt proteins bind to the frizzled receptors and lrp5/6 co-receptors, and through stabilizing the critical mediator betBeta-catenin, initiate a complex signaling cascade that plays an important role in regulating cell proliferation and differentiation.
- WNT7A up-regulates the activity of LRP6 by binding.
  Evidence (PMID 15578921; Homo sapiens): Wnt proteins bind to the frizzled receptors and lrp5/6 co-receptors, and through stabilizing the critical mediator betBeta-catenin, initiate a complex signaling cascade that plays an important role in regulating cell proliferation and differentiation.
- WNT11 (Protein Wnt-11) up-regulates the activity of LRP6 by binding.
  Evidence (PMID 15578921; Homo sapiens): Wnt proteins bind to the frizzled receptors and lrp5/6 co-receptors, and through stabilizing the critical mediator betBeta-catenin, initiate a complex signaling cascade that plays an important role in regulating cell proliferation and differentiation.
- WNT11 up-regulates the activity of Frizzled (protein family) by binding.
  Evidence (PMID 16273260; Homo sapiens, lung cancer cell, melanoma cell): Human wnt5a, wnt5b and wnt11 are non-canonical wnt ligands transducing pcp signals through fzd3 or fzd6 receptors.
- WNT5A (Protein Wnt-5a) down-regulates the activity of GSK3B/Axin/APC (complex) (indirect).
  Evidence (PMID 21078818; Homo sapiens): We demonstrate here that prototype canonical wnt3a and noncanonical wnt5a ligands specifically trigger completely unrelated endogenous coreceptors-lrp5/6 and ror1/2, respectively-through a common mechanism that involves their wnt-dependent coupling to the frizzled (fzd) coreceptor and recruitment of shared components, including dishevelled (dvl), axin, and glycogen synthase kinase 3 (gsk3)
- WNT5A up-regulates the activity of Frizzled (protein family) by binding.
  Evidence (PMID 18697834): Wnt1, Wnt3a and Wnt5a all induced a statistically greater degree of proliferation than control cells
  Evidence (PMID 16273260; Homo sapiens): Human wnt5a, wnt5b and wnt11 are non-canonical wnt ligands transducing pcp signals through fzd3 or fzd6 receptors.
- WNT5A down-regulates GSK3B/Axin/APC (complex) (indirect).
  Evidence (PMID 21078818; Homo sapiens): We demonstrate here that prototype canonical wnt3a and noncanonical wnt5a ligands specifically trigger completely unrelated endogenous coreceptors-lrp5/6 and ror1/2, respectively-through a common mechanism that involves their wnt-dependent coupling to the frizzled (fzd) coreceptor and recruitment of shared components, including dishevelled (dvl), axin, and glycogen synthase kinase 3 (gsk3).
- WNT5A up-regulates the activity of LRP6 by binding.
  Evidence (PMID 15578921; Homo sapiens): Wnt proteins bind to the frizzled receptors and lrp5/6 co-receptors, and through stabilizing the critical mediator betBeta-catenin, initiate a complex signaling cascade that plays an important role in regulating cell proliferation and differentiation.
- WNT5A up-regulates the activity of DVL1 (indirect).
  Evidence (PMID 21078818; Homo sapiens): Common mechanism that involves their wnt-dependent coupling to the frizzled (fzd) coreceptor and recruitment of shared components, including dishevelled (dvl), axin, and glycogen synthase kinase 3 (gsk3).
- CSNK1A1 (Casein kinase I isoform alpha) up-regulates the activity of GSK3B/Axin/APC (complex) by binding.
  Evidence (PMID 22083140; Homo sapiens): In the absence of secreted wnt ligands, cytosolic beta-catenin is phosphorylated at ser45 by the priming kinase casein kinase 1 (ck1). Consequently, glycogen synthase kinase 3 (gsk3), in complex with axin and adenomatous polyposis coli (apc), phosphorylates beta-catenin at thr41, ser37, and ser33 apc cooperates with axin to promote the phosphorylation of b-catenin by gsk3 [which requires priming phosphorylation by casein kinase 1, alpha-isoform (ck1alpha)]
  Evidence (PMID 19293931; Homo sapiens): In the absence of secreted wnt ligands, cytosolic beta-catenin is phosphorylated at ser45 by the priming kinase casein kinase 1 (ck1). Consequently, glycogen synthase kinase 3 (gsk3), in complex with axin and adenomatous polyposis coli (apc), phosphorylates beta-catenin at thr41, ser37, and ser33 apc cooperates with axin to promote the phosphorylation of b-catenin by gsk3 [which requires priming phosphorylation by casein kinase 1, alpha-isoform (ck1alpha)]
- CSNK1A1 up-regulates CREB1 by phosphorylation at Ser94 (QISTIAEsEDSQESV), Ser100 (ESEDSQEsVDSVTDS).
  Evidence (PMID 9931297; Homo sapiens): Ser108, ser111 and ser114, located in a region matching the consensus sequence for the casein kinase ii target, were required.These results strongly suggest that the casein kinase ii target region is involved in cell cycle-regulated phosphorylation of the creb protein and also in transcriptional enhancement.
- CSNK1A1 down-regulates CTNNB1 by phosphorylation at Ser45 (GATTTAPsLSGKGNP).
  Evidence (PMID 20419129; Homo sapiens): Specifically, ck1_ phosphorylates _-catenin at s45, which primes this n-terminal region for subsequent phosphorylations by gsk3 at t41, s37 and s33 [7]. These latter two phosphorylations are recognized by the e3-ligase component, _-trcp, for ultimate ubiquitylation and destruction by the proteosome
- CSNK1A1 up-regulates LRP6 by phosphorylation at Thr1493 (NPPPSPAtERSHYTM).
  Evidence (PMID 16341017; Homo sapiens): We show that wnt induces sequential phosphorylation of lrp6 by gsk3 and casein kinase 1, and this dual phosphorylation promotes the engagement of lrp6 with the scaffolding protein axin.
  Evidence (PMID 16341017; Homo sapiens): We show that wnt induces sequential phosphorylation of lrp6 by gsk3 and casein kinase 1, and this dual phosphorylation promotes the engagement of lrp6 with the scaffolding protein axin.Site ii, like site i, was phosphorylated, as detected by means of a phospho-specific antibody (ab1493, for phosphorylated t1493 in lrp6)
- CSNK1A1 up-regulates the activity of CREB1 by phosphorylation at Ser97 (TIAESEDsQESVDSV).
  Evidence (PMID 9931297; Homo sapiens): Ser108, ser111 and ser114, located in a region matching the consensus sequence for the casein kinase ii target, were required.These results strongly suggest that the casein kinase ii target region is involved in cell cycle-regulated phosphorylation of the creb protein and also in transcriptional enhancement.
- CSNK1A1 destabilizes MYC by phosphorylation at Ser267 (PPTTSSDsEEEQEDE).
  Evidence (PMID 22025562; Homo sapiens, HEK-293 cell): Together, our findings provide evidence for CK1α-mediated destruction of c-Myc and identify c-Myc S252 as a crucial CK1α phosphorylation site for c-Myc degradation.
- DVL1 (Segment polarity protein dishevelled homolog DVL-1) down-regulates the activity of GSK3B/Axin/APC (complex) by binding.
  Evidence (PMID 20837657; Homo sapiens): In canonical wnt signaling, dsh phosphorylation inhibits the apcaxingsk3 complex, leading to beta-catenin stabilization.
  Evidence (PMID 10196136; Chlorocebus aethiops, COS cell): We have recently found that Dvl-1 directly binds to Axin and that the binding of Dvl-1 to Axin does not affect the interaction of GSK-3beta with Axin. It is possible that the binding of Dvl to Axin induces the structural change of the Axin complex; therefore GSK-3beta does not effectively phosphorylate Axin. This is the first demostration showing that Dvl inhibits the function of GSK-3beta directly.
- DVL1 up-regulates the activity of LRP6 by binding.
  Evidence (PMID 17569865; Homo sapiens): The scaffold protein dishevelled (dvl) is required for lrp6 phosphorylation and aggregation. We propose that wnts induce coclustering of receptors and dvl in lrp6-signalosomes, which in turn triggers lrp6 phosphorylation to promote axin recruitment and beta-catenin stabilization.
- DVL1 up-regulates the activity of CTNNB1 by binding.
  Evidence (PMID 15735151; Homo sapiens): Activated DVL binds and inhibits the phosphorylation of beta-catenin by GSK3B, blocking beta-catenin degradation so that beta catenin accumulates and translocates to the nucleus, where it interacts with the t cell specific factor (tcf)/lymphoid enhancer binding factor 1 (lef-1) transcription factor and induces the transcription of target genes such as c-jun, c-myc, and cyclin d1.
- DVL1 up-regulates the activity of RAC1 by binding.
  Evidence (PMID 19365405; Homo sapiens): B-catenin-independent wnt signaling can activate rho family gtpases through at least two mechanisms: (1) direct activation of rac1 by dvl;and (2) activation of rhoa via dvl-associated activator of morphogenesis-1 (daam1), possibly through the weak-similarity guaninenucleotide exchange factor (wgef)1.
- DVL1 up-regulates the activity of DAAM1 by binding.
  Evidence (PMID 19365405; Homo sapiens): B-catenin-independent wnt signaling can activate rho family gtpases through at least two mechanisms: (1) direct activation of rac1 by dvl;and (2) activation of rhoa via dvl-associated activator of morphogenesis-1 (daam1), possibly through the weak-similarity guaninenucleotide exchange factor (wgef)1.
- DVL1 up-regulates the activity of RAC1 (indirect).
  Evidence (PMID 23151663; Homo sapiens): In pcp , dvl binds to proteins such as pkc, atypical pkc (apkc), dvl associated activator of morphogenesis 1 (daam1), dvl-associating protein with a high frequency of leu residues (daple) and partitioning defective 6 (par6), which are important for the regulation of small gtpases such as rho and rac and, consequently, the cytoskeleton and cell polarity58.
- DVL1 up-regulates the activity of RHOA by binding.
  Evidence (PMID 27571105; Homo sapiens): Although there are other activators of PCP, Wnt5a can activate the PCP pathway by forming a complex with Fzd and Ror2 receptors, activating DVL, which in turn activates Rho-family small GTPases, including RhoA and Rac, and their downstream effectors, Rho-associated protein kinase (ROCK), the actin-binding protein, Filamin A and c-Jun N-terminal protein kinase (JNK)
- DVL1 up-regulates JUN by binding.
  Evidence (PMID 18347071; Homo sapiens, HEK-293 cell): In this study, we discovered two novel interactions between dvl and c-jun and between dvl and beta-catenin in the nucleus that mediate the formation of a dvlc-junbeta-catenintcf functional complex.
- LRP5 (Low-density lipoprotein receptor-related protein 5) up-regulates the activity of DVL1 by binding.
  Evidence (PMID 23209147; Homo sapiens): The Wnt–FZD–LRP5/6 trimeric complex recruits Dishevelled (DVL) and Axin through the intracellular domains of FZD and LRP5/6, resulting in inhibition of β-catenin phosphorylation and thus ensuing β-catenin stabilization.
- LRP5 destabilizes GSK3B/Axin/APC (complex) by relocalization.
  Evidence (PMID 11336703; Homo sapiens): Lrp-5, a close homolog of lrp-6 (hey et al., 1998), functions as a coreceptor for wnt proteins in mammalian cells and that it can transduce the canonical wnt signals, at least in part by binding and recruiting axin to membranes
- LRP6 (Low-density lipoprotein receptor-related protein 6) up-regulates the activity of DVL1 by binding.
  Evidence (PMID 23209147; Homo sapiens): The Wnt–FZD–LRP5/6 trimeric complex recruits Dishevelled (DVL) and Axin through the intracellular domains of FZD and LRP5/6, resulting in inhibition of β-catenin phosphorylation and thus ensuing β-catenin stabilization.
- LRP6 destabilizes GSK3B/Axin/APC (complex) by relocalization.
  Evidence (PMID 18632848; Homo sapiens, HEK-293 cell): The phosphorylation of lrp6 generates a docking site for axin and recruits it to the plasma membrane, where axin is inactivated and/or targeted for degradation by an unknown mechanism.
- LRP6 down-regulates the activity of GSK3B/Axin/APC (complex) by binding.
  Evidence (PMID 19107203; Homo sapiens; PPPSPxS motif in LRP6/5 must be phosphorylated.): These observations demonstrate that phosphorylated lrp6/5 both recruits and directly inhibits gsk3beta using two distinct portions of its cytoplasmic sequence binding of wnts to the coreceptors frizzled and lrp6/5 leads to phosphorylation of pppspxs motifs in the lrp6/5 intracellular region and the inhibition of gsk3beta bound to the scaffold protein axin.These Observations demonstrate that phosphorylated lrp6/5 both recruits and directly inhibits gsk3beta using two distinct portions of its cytoplasmic sequence.
- LRP6 up-regulates Cell_migration (phenotype).
  Evidence (PMID 22570728; Homo sapiens, BEL-7402 cell): LRP6 enhanced both cell migration and invasion in vitro
- MYC (Myc proto-oncogene protein) up-regulates Proliferation (phenotype) (indirect).
  Evidence (PMID 7882978; Mus musculus, lens fiber): These observations indicate that continued late-stage expression of L-myc affected differentiation processes directly, rather than indirectly through deregulated growth control, whereas constitutive c-myc expression inhibited proliferative arrest, but did not appear to disturb differentiation.
  Evidence (PMID 21408055; Homo sapiens, skeletal muscle): We have demonstrated that following muscle damage, phosphorylated STAT3 (p-STAT3) in SCs increases early (within one hour), inducing downstream target genes (i.e. GP130 and SOCS3), which further regulate the increase in STAT3 production and response (as induced via IL-6), leading to increased cMyc expression, which drives cell proliferation
  Evidence (PMID 9552384; Homo sapiens): C-myc has emerged as one of the central regulators of mammalian cell proliferation.
- MYC represses the expression of DKK1 by transcriptional regulation (indirect).
  Evidence (PMID 17485441; Homo sapiens): C-Myc suppresses the Wnt inhibitors DKK1 and SFRP1, and derepression of DKK1 or SFRP1 reduces Myc-dependent transforming activity
- MYC represses the expression of SFRP1 by transcriptional regulation (indirect).
  Evidence (PMID 17485441; Homo sapiens, IMEC cell, mammary epithelial cell): c-Myc suppresses the Wnt inhibitors DKK1 and SFRP1, and derepression of DKK1 or SFRP1 reduces Myc-dependent transforming activity
- CREB1 (Cyclic AMP-responsive element-binding protein 1) increases the expression of CTNNB1 by transcriptional regulation (indirect).
  Evidence (PMID 10775268; Xenopus laevis): Here we demonstrate that the closely related acetyltransferases p300 and cbp potentiate beta-catenin-mediated activation of the siamois promoter
- CREB1 up-regulates Proliferation (phenotype) (indirect).
  Evidence (PMID 20660310; Mus musculus, lung): Beta-catenin/CBP-driven transcription is critical for maintenance of an undifferentiated/proliferative state
- CREB1 up-regulates Survival (phenotype) (indirect).
  Evidence (PMID 20660310; Homo sapiens): beta-catenin/CBP-driven transcription is critical for maintenance of an undifferentiated/proliferative state
- PRKACA (cAMP-dependent protein kinase catalytic subunit alpha) up-regulates the activity of CREB1 by phosphorylation at Ser119 (EILSRRPsYRKILND).
  Evidence (PMID 8336722; Rattus norvegicus, PC-12 cell): The degree of CREB phosphorylation, assessed with antiserum specific for CREB phosphorylated at Ser-133, correlated with the amount of PKA liberated. The time course of phosphorylation closely paralleled the nuclear entry of the catalytic subun
  Evidence (PMID 15568017; Mus musculus, embryonic cell line): Using a combination of in vitro explant assays, mutant analysis and gene delivery into mouse embryos cultured ex vivo, we demonstrate that adenylyl cyclase signalling via PKA and its target transcription factor CREB are required for WNT-directed myogenic gene expression.
  Evidence (PMID 21902831; Homo sapiens, skeletal muscle): Phosphorylation of CREB by PKA allows it to initiate the transcription of genes that contain a CRE element, two of which are PAX3 and MYF5.
  Evidence (PMID 15568017; Mus musculus, myotome): We demonstrate that adenylyl cyclase signalling via PKA and its target transcription factor CREB are required for Wnt-directed myogenic gene expression.
- PRKACA up-regulates the activity of CTNNB1 by phosphorylation at Ser675 (QDYKKRLsVELTSSL), Ser552 (QDTQRRTsMGGTQQQ).
  Evidence (PMID 16199882; Homo sapiens, HEK-293 cell): Although pka did not affect the formation of a complex between glycogen synthase kinase 3beta (gsk-3beta), beta-catenin, and axin, phosphorylation of beta-catenin by pka inhibited ubiquitination of beta-catenin in intact cells and in vitro.
  Evidence (PMID 16476742; Homo sapiens, HEK-293 cell): In the present study, we have shown that (i) beta-catenin can be phosphorylated by protein kinase a (pka) in vitro and in intact cells at two novel sites, ser-552 and ser-675;(ii) phosphorylation by pka promotes the transcriptional activity (tcf/lef transactivation) of beta-catenin
- PRKACA up-regulates the activity of LRP6 by phosphorylation.
  Evidence (PMID 18981475; Rattus norvegicus, osteoblast): These results suggest that camppka activation is involved in activation of lrp6(...) our results demonstrate that lrp6 can be directly phosphorylated by pka catalytic subunit.
- PRKACA down-regulates the activity of RHOA by phosphorylation at Ser188 (ARRGKKKsGCLVL).
  Evidence (PMID 12654918; Mus musculus): PKA phosphorylates RhoA on Ser188. the addition of a negative charge to Ser188 is sufficient to diminish both RhoA activation and activity within the context of a cell.
- CTNNB1 (Catenin beta-1) up-regulates Proliferation (phenotype) (indirect).
  Evidence (PMID 23645839; Homo sapiens): For example, prostaglandin E2 (PGE2), 1 of the major metabolites downstream of both COX-1 and COX-2, has been shown to activate β-catenin–dependent signaling in hematopoietic stem cells (HSCs) and promote HSC expansion
  Evidence (PMID 18697834; Homo sapiens): we showed that β-catenin, a key component of the canonical Wnt-signalling cascade, is present in quiescent satellite cells in the inactive form, but subsequently becomes activated following satellite-cell activation. This observation suggests that the proliferation initiated by the Wnt-signalling cascade does not have to rely on transcription of β-catenin, but rather on activation of this protein, which is already present within the quiescent satellite cells.
- CTNNB1 increases the expression of MYC by transcriptional regulation (indirect).
  Evidence (PMID 16510874; Homo sapiens): Beta-cat promotes h3k4 trimethylation at the c-myc gene in vivo. H3k4 trimethylation in vivo requires prior ubiquitination of h2b, and we find that ubiquitin is necessary for transcription initiation on chromatin but not nonchromatin templates in vitro.Chromatin Immunoprecipitation experiments reveal that beta-cat recruits pygopus, bcl-9/legless, and mll/set1-type complexes to the c-myc enhancertogether with the negative wnt regulators, apc, and betatrcp.
- CTNNB1 up-regulates Cell_migration (phenotype) (indirect).
  Evidence (PMID 15480989; Homo sapiens, HuH-7 cell): These observations suggest that the Wnt/β-catenin signal transduction pathway is involved much more commonly in the molecular pathogenesis of HCC than previously recognized because FZD7 overexpression occurred early in the disease process, stabilized wild-type β-catenin levels, and contributed to enhanced tumor cell migration.
- CTNNB1 up-regulates the activity of LEF1 by binding.
  Evidence (PMID 21078818; Homo sapiens): Phosphorylated lrp5/6 leads to inhibition of the so-called beta-catenin destruction complex (which includes axin, gsk3, dvl, ck1, and the tumor suppressor adenomatous polyposis coli), resulting in the stabilization and translocation of beta-catenin in the nucleus, where it activates target genes through binding to tcf/lef transcription factors.
  Evidence (PMID 15735151; Homo sapiens, T-lymphocyte): Activated dvl binds and inhibits the phosphorylation of beta catenin by gsk3beta/alfa, blocking beta catenin degradation), so that beta catenin accumulates and translocates to the nucleus, where it interacts with the t cell specific factor (tcf)/lymphoid enhancer binding factor 1 (lef-1) transcription factor and induces the transcription of target genes such as c-jun, c-myc, and cyclin d1
  Evidence (PMID 23151663; Homo sapiens): Upon wnt activation, cytoplasmic beta-catenin is stabilized and enters the nucleus, where it associates with transcription factors, notably tcf (t cell factor) and lef (lymphoid enhancer-binding factor), to regulate the transcription of target genes. Thus beta-catenin regulates gene expression by direct interaction with transcription factors such as lef-1, providing a molecular mechanism for the transmission of signals, from cell-adhesion components or wnt protein to the nucleus.
- GSK3B/Axin/APC (complex: AXIN1, APC, GSK3B) down-regulates CTNNB1 by binding.
  Evidence (PMID 22083140; Homo sapiens): The role of apc is less clear, but it clearly binds to both b-catenin and axin, and could shuttle b-catenin from the plasma membrane and nucleus to the cytoplasmic axin complex.
  Evidence (PMID 9482734; Chlorocebus aethiops, COS-7 cell): Axin, a negative regulator of the Wnt signaling pathway, forms a complex with GSK-3beta and beta-catenin and promotes GSK-3beta-dependent phosphorylation of beta-catenin
- GSK3B/Axin/APC (complex) down-regulates the activity of CTNNB1 by phosphorylation at Thr41 (GIHSGATtTAPSLSG), Ser37 (YLDSGIHsGATTTAP), Ser33 (QQQSYLDsGIHSGAT).
  Evidence (PMID 23151663; Homo sapiens): Beta-catenin phosphorylation in vivo is sequentially carried out by two distinct kinases, ckialfa and gsk-3. Ckialfa phosphorylation of s45 proceeds and is required for subsequent gsk-3 phosphorylation of t41, s37, and s33 one key substrate of gsk3 is the transcriptional co-activator beta catenin, whichis inactivated by gsk3 mediated phosphorylation and targeted for proteasomal degradation in unstimulated cells.
  Evidence (PMID 16293724; Homo sapiens, colonic cancer cell): Because phosphorylation of β-catenin by GSK-3β leads to its rapid ubiquitination and subsequent degradation in the proteosome, inactivation of GSK-3β is often a prerequisite for stimulating the accumulation, nuclear translocation, and functional activity of β-catenin
  Evidence (PMID 19303846; Homo sapiens, neuron, brain): GSK3β regulates β-catenin stability by phosphorylating serine and threonine residues (Ser33/37 and Thr41) important for targeting β-catenin for ubiquitin-dependent proteasomal degradation
  Evidence (PMID 11955436; Homo sapiens): Wnt regulation of beta-catenin degradation is essential for development and carcinogenesis. beta-catenin degradation is initiated upon amino-terminal serine/threonine phosphorylation, which is believed to be performed by glycogen synthase kinase-3 (GSK-3) in complex with tumor suppressor proteins Axin and adnomatous polyposis coli (APC).
  Evidence (PMID 11955436; in vitro): β-catenin degradation is initiated upon amino-terminal serine/threonine phosphorylation, which is believed to be performed by glycogen synthase kinase-3 (GSK-3) in complex with tumor suppressor proteins Axin and adnomatous polyposis coli (APC)
  Evidence (PMID 16293724; Homo sapiens, colonic cancer cell): This leads to the inactivation and release of glycogen synthase kinase 3beta from its complex with axin, thereby relieving the inhibitory phosphorylation of beta-catenin and activating its signaling pathway.
- GSK3B/Axin/APC (complex) up-regulates the activity of LRP6 by phosphorylation at Ser1490 (AILNPPPsPATERSH).
  Evidence (PMID 16341017; Mus musculus, MEF cell): Glycogen synthase kinase 3 (gsk3), which is known for its inhibitory role in wnt through the promotion of beta-catenin phosphorylation and degradation, mediates the phosphorylation and activation of lrp6. We show that wnt induces sequential phosphorylation of lrp6 by gsk3 and casein kinase 1, and this dual phosphorylation promotes the engagement of lrp6 with the scaffolding protein axin.
- Frizzled (protein family: FZD9, FZD6, FZD7, FZD5, FZD2, FZD8, FZD3, FZD4, FZD10, FZD1) up-regulates DVL1 by binding.
  Evidence (PMID 19279717): Wnt signaling is transduced through Fz independent of LRP5/6 leading to the activation of Dsh.
  Evidence (PMID 19279717): After binding of Wnt to the receptor complex, the signal is transduced to cytoplasmic phosphoprotein Dishevelled (Dsh/Dvl), and studies have uncovered that Dsh can directly interact with Fz
- Frizzled (protein family) up-regulates the activity of CTNNB1 (indirect).
  Evidence (PMID 18697834): […] we suggest that Wnt1, Wnt3a and Wnt5a result in the accumulation of Act-β-Cat
- Frizzled (protein family) up-regulates CTNNB1 (indirect).
  Evidence (PMID 23209147; skeletal muscle): The Wnt–FZD–LRP5/6 trimeric complex recruits Dishevelled (DVL) and Axin through the intracellular domains of FZD and LRP5/6, resulting in inhibition of β-catenin phosphorylation and thus ensuing β-catenin stabilization.
- Frizzled (protein family) up-regulates the activity of DVL1 by binding.
  Evidence (PMID 22944199; Homo sapiens): When canonical wnts bind to their respective fzd receptors, heterotrimeric g-proteins and dsh get activated and lead to the recruitment of axin to the fzd co-receptor lrp.
- Frizzled (protein family) up-regulates the activity of GNAS by binding.
  Evidence (PMID 22944199; Homo sapiens, muscle, skeletal muscle): Wnt7a binding to fzd7 activates pi3k through a g protein alpha s- dependent mechanism.
- DKK1 (Dickkopf-related protein 1) down-regulates LRP6 by binding.
  Evidence (PMID 11448771; Homo sapiens): We report that dkk-1 is a high-affinity ligand for lrp6 and inhibits wnt signaling by preventing fz-lrp6 complex formation induced by wnt. Dkk1 has been shown to inhibit wnt by binding to and antagonizing lrp5/6.
- DKK1 down-regulates WNT3A (indirect).
  Evidence (PMID 19874086; Homo sapiens; Antagonizes canonical Wnt signaling by inhibiting LRP5/6 interaction with Wnt and by forming a ternary complex with the transmembrane protein KREMEN that promotes internalization of LRP5/6.): It has been shown that both sclerostin and dkk1 act physiologically as downstream molecules of bmp signaling to inhibit canonical wnt signaling and therefore negatively regulate bone mass.
  Evidence (PMID 22298955; Homo sapiens; Antagonizes canonical Wnt signaling by inhibiting LRP5/6 interaction with Wnt and by forming a ternary complex with the transmembrane protein KREMEN that promotes internalization of LRP5/6.): It has been shown that both sclerostin and dkk1 act physiologically as downstream molecules of bmp signaling to inhibit canonical wnt signaling and therefore negatively regulate bone mass.
- JUN (Transcription factor Jun) up-regulates Proliferation (phenotype) (indirect).
  Evidence (PMID 9878062; Homo sapiens): Functional data suggest that c-Jun is not merely a target for activation by many of the extracellular stimuli, but that it plays a role in mediating the cellular response. In the case of growth control, three lines of evidence suggest that the transcription factor AP-1, which is composed of Fos–Jun and Jun–Jun dimers, mediates cell proliferation in response to external growth signals in the form of peptide growth factors.
- JUN up-regulates Cell_migration (phenotype) (indirect).
  Evidence (PMID 23151663; Homo sapiens): Planar cell polarity (PCP) signalling is prominently involved in the regulation of cell polarity, cell motility and morphogenetic movements, throught the activation of JUN transcription factor.
- RHOA (Transforming protein RhoA) up-regulates the activity of MAPK8 by binding.
  Evidence (PMID 8824197; Homo sapiens): We found that in the human kidney epithelial cell line, 293T, Cdc42 and all Rho proteins, RhoA, RhoB, and RhoC, but not Rac or Ras can induce activation of JNK.
- RHOA up-regulates the activity of ROCK1 by binding.
  Evidence (PMID 23151663; Homo sapiens): Planar cell polarity (pcp) signalling triggers activation of the small gtpases rhoa and rac1, which in turn activate rho kinase (rock) and jun-n-terminal kinase (jnk), respectively, leading to actin polymerization and microtubule stabilization.
  Evidence (PMID 25010901; Homo sapiens): Rho-associated coiled-coil containing kinases (ROCK) were originally identified as effectors of the RhoA small GTPase
- RAC1 (Ras-related C3 botulinum toxin substrate 1) up-regulates the activity of Proliferation (phenotype) (indirect).
  Evidence (PMID 23290138): This result strongly supports the assertion that Wnt7a and FN stimulate PCP signaling to drive the symmetric expansion of satellite stem cells during regenerative myogenesis.
- RAC1 up-regulates Proliferation (phenotype) (indirect).
  Evidence (PMID 22549160; Homo sapiens, NCI-H1703 cell, A-549 cell): The small GTPase Rac1 regulates many cellular processes, including cytoskeletal reorganization, cell migration, proliferation, and survival. We found that silencing of Rac1 expression decreases NSCLC migration and proliferation [.]
- RAC1 up-regulates MAPK8 by binding.
  Evidence (PMID 17251915; Homo sapiens): The mechanism by which pak1 induced cancer growth might involve activation of jnk in the non-canonical wnt pathway, frizzled uses galfaq or galfai and gbetagamma dimers to activate phospholipase c (plc), resulting in protein kinase c (pkc) activation and calcium mobilization that regulates the transcription factor nfat, and frizzled also signals through the small gtpases rho and rac to c-jun n-terminal kinase (jnk), which activates the ap1 transcription factor.
- RAC1 up-regulates the activity of MAPK8 by binding.
  Evidence (PMID 22252525; Homo sapiens): The mechanism by which pak1 induced cancer growth might involve activation of jnk in the non-canonical wnt pathway, frizzled uses galfaq or galfai and gbetagamma dimers to activate phospholipase c (plc), resulting in protein kinase c (pkc) activation and calcium mobilization that regulates the transcription factor nfat, and frizzled also signals through the small gtpases rho and rac to c-jun n-terminal kinase (jnk), which activates the ap1 transcription factor.
- RAC1 up-regulates the activity of MAPK8 (indirect).
  Evidence (PMID 23151663; Homo sapiens): Planar cell polarity (pcp) signalling triggers activation of the small gtpases rhoa and rac1, which in turn activate rho kinase (rock) and jun-n-terminal kinase (jnk), respectively, leading to actin polymerization and microtubule stabilization.
- RAC1 up-regulates the activity of ROCK1 by binding.
  Evidence (PMID 27571105; Homo sapiens): Although there are other activators of PCP, Wnt5a can activate the PCP pathway by forming a complex with Fzd and Ror2 receptors, activating DVL, which in turn activates Rho-family small GTPases, including RhoA and Rac, and their downstream effectors, Rho-associated protein kinase (ROCK), the actin-binding protein, Filamin A and c-Jun N-terminal protein kinase (JNK)
- GNAS (Guanine nucleotide-binding protein G(s) subunit alpha isoforms short) up-regulates GSK3B/Axin/APC (complex) by binding.
  Evidence (PMID 16293724; Homo sapiens, colonic cancer cell): We show that pge2 stimulates colon cancer cell growth through its heterotrimeric guanine nucleotide-binding protein (g protein) coupled receptor, ep2, by a signaling route that involves the activation of phosphoinositide 3-kinase and the protein kinase akt by free g protein bg subunits and the direct association of the g protein as subunit with the regulator of g protein signaling (rgs) domain of axin.
- GNAS up-regulates the quantity of 3',5'-cyclic AMP (small molecule) (indirect).
  Evidence (PMID 12145344; Homo sapiens): HETEROTRIMERIC G PROTEINS are essential for cell signaling throughout the body. The stimulatory G protein, Gs, couples activation of a host of different transmembrane receptors to adenylyl cyclase stimulation, leading to intracellular generation of cAMP
- GNAS up-regulates the activity of ADCY1 by binding.
  Evidence (PMID 17652154; Homo sapiens): Because adenylyl cyclases are directly activated by G(s)alpha and the carboxyl termini of the various Galpha proteins determine their receptor coupling specificity, we proposed a set of chimeric G(s)alpha where the COOH-terminal five amino acids are replaced by those of other Galpha proteins and used these to dissect the potential Galpha linked to a given GPCR
- SFRP1 (Secreted frizzled-related protein 1) down-regulates WNT1 by binding.
  Evidence (PMID 10523516; Homo sapiens): Frp inhibits wnt signaling through interactions with wnt and/or formation of nonfunctional complexes with the frizzled receptor. here we demonstrate that frza, a sfrp that is highly expressed in vascular endothelium and a variety of epithelium, specifically binds to wnt-1 protein, but not wnt-5a protein, and modulates wnt-1 signaling.
  Evidence (PMID 10347172; Homo sapiens, T-lymphocyte): Frp inhibits wnt signaling through interactions with wnt and/or formation of nonfunctional complexes with the frizzled receptor. here we demonstrate that frza, a sfrp that is highly expressed in vascular endothelium and a variety of epithelium, specifically binds to wnt-1 protein, but not wnt-5a protein, and modulates wnt-1 signaling.
- SFRP1 down-regulates Wnt (protein family) by binding.
  Evidence (PMID 10347172; Homo sapiens, T-lymphocyte): Frp inhibits wnt signaling through interactions with wnt and/or formation of nonfunctional complexes with the frizzled receptor. here we demonstrate that frza, a sfrp that is highly expressed in vascular endothelium and a variety of epithelium, specifically binds to wnt-1 protein, but not wnt-5a protein, and modulates wnt-1 signaling.
- LEF1 (Lymphoid enhancer-binding factor 1) increases the expression of MYC by transcriptional regulation (indirect).
  Evidence (PMID 19653274; Homo sapiens): Expression of Lef-1 FL, but not the newly identified Lef-1 Deltaexon VI, induced the expression of the cell cycle regulating proteins c-myc and cyclin D1 in cooperation with beta-catenin and it enhanced cell proliferation
- LEF1 up-regulates Proliferation (phenotype) (indirect).
  Evidence (PMID 17081971; Homo sapiens): The interaction of beta-catenin with the N terminus of tcf/lef transiently converts it into an activator, translating the Wnt signal into the transient transcription of Tcf target genes. The Wnt pathway has distinct transcriptional outputs, which are determined by the identity of the responding cell, and range from cell proliferation and survival to the terminal differentiation of postmitotic cells.
- LEF1 up-regulates Survival (phenotype) (indirect).
  Evidence (PMID 17081971; Homo sapiens): The interaction of beta-catenin with the N terminus of tcf/lef transiently converts it into an activator, translating the Wnt signal into the transient transcription of Tcf target genes. The Wnt pathway has distinct transcriptional outputs, which are determined by the identity of the responding cell, and range from cell proliferation and survival to the terminal differentiation of postmitotic cells.
- DAAM1 (Disheveled-associated activator of morphogenesis 1) up-regulates the activity of RAC1 (indirect).
  Evidence (PMID 23151663; Homo sapiens): In pcp, dvl binds to proteins such as pkc, atypical pkc (apkc), dvl?associated Activator of morphogenesis 1 (daam1), dvl-associating protein with a high frequency of leu residues (daple) and partitioning defective 6 (par6), which are important for the regulation of small gtpases such as rho and rac and, consequently, the cytoskeleton and cell polarity58.
- DAAM1 up-regulates the activity of RHOA by binding.
  Evidence (PMID 19365405; Homo sapiens): B-catenin-independent wnt signaling can activate rho family gtpases through at least two mechanisms: (1) direct activation of rac1 by dvl;and (2) activation of rhoa via dvl-associated activator of morphogenesis-1 (daam1), possibly through the weak-similarity guaninenucleotide exchange factor (wgef)1.
- 3',5'-cyclic AMP (small molecule) up-regulates PRKACA by chemical activation.
  Evidence (PMID 22863277; Homo sapiens, HEK-293 cell): The cAMP signaling cascade can activate protein kinase a (PKA)
  Evidence (PMID 16293724; Homo sapiens): Pge2 receptors are coupled to the G protein Gs, which causes accumulation of cyclic adenosine monophosphate (cAMP) and activates protein kinase a (PKA), we confirmed that PGE2 treatment or transfection of cells with the active catalytic subunit of PKA also stimulated the activity of a cAMP-responsive-element driven reporter gene (CRE-luc).
- WNT1 (Proto-oncogene Wnt-1) up-regulates the activity of PRKACA (indirect).
  Evidence (PMID 21902831; Homo sapiens, skeletal muscle): Wnt1 and wnt7a stimulation of precursor cells activates protein kinase a (pka), which, through the phosphorylation of creb, induces the expression of the myogenic transcription factors myf5, myod and pax3, resulting in the myogenic commitment of embryonic precursors.
- WNT1 up-regulates the activity of LRP5 by binding.
  Evidence (PMID 21078818; Homo sapiens, HEK-293 cell): Ligands such as wnt1, wnt3a, and wnt8 couple the seventransmembrane domain receptor frizzled (fzd) and the single-membrane-spanning low-density receptor-related protein 5/6 (lrp5/6) to activate wnt?Beta-catenin signaling.
  Evidence (PMID 15578921; Homo sapiens): Wnt proteins bind to the frizzled receptors and lrp5/6 co-receptors, and through stabilizing the critical mediator betBeta-catenin, initiate a complex signaling cascade that plays an important role in regulating cell proliferation and differentiation.
- WNT1 up-regulates the activity of Frizzled (protein family) by binding.
  Evidence (PMID 18697834): Wnt1, Wnt3a and Wnt5a all induced a statistically greater degree of proliferation than control cells
  Evidence (PMID 16936075; Mus musculus, muscle): Here, we report that the Wnt signal is transduced in muscle progenitor cells by at least two Frizzled (Fz) receptors (Fz1 and/or Fz6)
- WNT1 up-regulates CTNNB1 (indirect).
  Evidence (PMID 11149923; Rattus norvegicus): Wnt-1 signaling inhibited the cytochrome c release and the subsequent caspase-9 activation induced by chemotherapeutic drugs, including both vincristine and vinblastine. Furthermore, we found that wnt-1-mediated cell survival was dependent on the activation of beta-catenin/t cell factor (tcf) transcription
- WNT1 up-regulates the activity of LRP6 by binding.
  Evidence (PMID 21078818; Homo sapiens, HEK-293 cell): Ligands such as wnt1, wnt3a, and wnt8 couple the seventransmembrane domain receptor frizzled (fzd) and the single-membrane-spanning low-density receptor-related protein 5/6 (lrp5/6) to activate wnt?Beta-catenin signaling.
- MAPK8 (Mitogen-activated protein kinase 8) up-regulates the activity of MYC by phosphorylation at Ser71 (SRRSGLCsPSYVAVT), Ser62 (LLPTPPLsPSRRSGL).
  Evidence (PMID 10551811; Homo sapiens, HEK-293 cell, HeLa cell): The jnk pathway is selectively involved in the c-myc-mediated apoptosis and that the apoptotic function of c-myc is directly regulated by jnk pathway through phosphorylation at ser-62 and ser-71.
- MAPK8 up-regulates LRP6 by phosphorylation.
  Evidence (PMID 20974802; Homo sapiens, HEK-293 cell): We show that several proline-directed mitogen-activated protein kinases (mapks), such as p38, erk1/2, and jnk1 are sufficient and required for the phosphorylation of ppps/tp motifs of lrp6. External stimuli, which control the activity of mapks, such as phorbol esters and fibroblast growth factor 2 (fgf2) control the choice of the lrp6-ppps/tp kinase and regulate the amplitude of lrp6 phosphorylation and wnt/beta-catenin-dependent transcription.
- MAPK8 up-regulates the activity of JUN by phosphorylation at Ser73 (VGLLKLAsPELERLI), Ser63 (KNSDLLTsPDVGLLK).
  Evidence (PMID 8137421; Chlorocebus aethiops, COS-7 cell): JNK1 binds to the c-Jun transactivation domain and phosphorylates it on Ser-63 and Ser-73. The effect on AP-1 transcriptional activity results, in part, from enhanced phosphorylation of the c-Jun NH2-terminal activation domain.
  Evidence (PMID 8137421; Chlorocebus aethiops, COS cell): The jnk-mediated phosphorylation of both ser63 and ser73 within the transactivation domain of c-jun potentiates its transcriptional activity.
- WNT3A (Protein Wnt-3a) up-regulates the activity of LRP6 by binding.
  Evidence (PMID 21078818; Homo sapiens, HEK-293 cell): Ligands such as wnt1, wnt3a, and wnt8 couple the seventransmembrane domain receptor frizzled (fzd) and the single-membrane-spanning low-density receptor-related protein 5/6 (lrp5/6) to activate wnt?Beta-catenin signaling.All the frizzled genes studied have
  Evidence (PMID 16890161; Homo sapiens, HeLa-S3 cell): Here, we present evidence that lrp6 is internalized with caveolin and that the components of this endocytic pathway are required not only for wnt-3a-induced internalization of lrp6 but also for accumulation of beta-catenin.
  Evidence (PMID 15578921; Homo sapiens): Wnt proteins are a large family of secreted glycoproteins. Wnt proteins bind to the Frizzled receptors and LRP5/6 co-receptors, and through stabilizing the critical mediator betBeta-catenin, initiate a complex signaling cascade that plays an important role in regulating cell proliferation and differentiation.
- WNT3A up-regulates the activity of LRP5 by binding.
  Evidence (PMID 15578921; Homo sapiens): Wnt proteins bind to the frizzled receptors and lrp5/6 co-receptors, and through stabilizing the critical mediator betBeta-catenin, initiate a complex signaling cascade that plays an important role in regulating cell proliferation and differentiation.
  Evidence (PMID 21078818; Homo sapiens): Ligands such as wnt1, wnt3a, and wnt8 couple the seventransmembrane domain receptor frizzled (fzd) and the single-membrane-spanning low-density receptor-related protein 5/6 (lrp5/6) to activate wnt?Beta-catenin signaling.All the frizzled genes studied have
- WNT3A up-regulates the activity of Frizzled (protein family) by binding.
  Evidence (PMID 18697834): Wnt1, Wnt3a and Wnt5a all induced a statistically greater degree of proliferation than control cells
  Evidence (PMID 21078818; Homo sapiens): Ligands such as wnt1, wnt3a, and wnt8 couple the seventransmembrane domain receptor frizzled (fzd) and the single-membrane-spanning low-density receptor-related protein 5/6 (lrp5/6) to activate wnt Beta-catenin signaling.
- WNT3A up-regulates the activity of DVL1 (indirect).
  Evidence (PMID 18772438; Homo sapiens): Wnt3a stimulates the formation of phosphatidylinositol 4,5-bisphosphates [ptdins (4,5)p2] through frizzled and dishevelled, the latter of which directly interacted with and activated pip5ki.
- ADCY1 (Adenylate cyclase type 1) up-regulates the activity of PRKACA (indirect).
  Evidence (PMID 27065076; Homo sapiens): Adenylate cyclases (AC) produce cAMP from adenosin-tri-phosphate (ATP). High levels of cytosolic cAMP lead to activation of protein kinase A (PKA)
- ADCY1 up-regulates 3',5'-cyclic AMP (small molecule) by chemical modification.
  Evidence (PMID 17251915; Homo sapiens): Typically Gas stimulates adenylyl cyclase and increases levels of cyclic amp (camp), whereas galfai inhibits adenylyl cyclase and lowers camp levels, and members of the galfaq family bind to and activate phospholipase c (plc), which cleaves phosphatidylinositol bisphosphate (pip2) into diacylglycerol and inositol triphosphate (ip3). The gbeta subunits and ggamma subunits function as a dimer to activate many molecules, including phospholipases, ion channels and lipid kinases.
  Evidence (PMID 22863277; Homo sapiens): To further explore the role of camp signaling in the hippo pathway, we treated cells with forskolin, an activator of adenylyl cyclase that results in cAMP production.
- ADCY1 up-regulates the quantity of 3',5'-cyclic AMP (small molecule) by chemical modification.
  Evidence (PMID 15385642; Homo sapiens): Adenylyl cyclases (AC), a family of enzymes that catalyze the synthesis of cyclic AMP, are critical regulators of cellular functions.
- ROCK1 (Rho-associated protein kinase 1) up-regulates the activity of MAPK8 by phosphorylation.
  Evidence (PMID 15068801; Homo sapiens): Instead, we found that rock activates jnk, which then phosphorylates c-jun and atf2 when bound to the c-jun promoter.
- Wnt (protein family: WNT10B, WNT7A, WNT9A, WNT9B, WNT11, WNT1, WNT2, WNT5A, WNT3, WNT3A, WNT4, WNT7B, WNT2B, WNT8B, WNT10A, WNT8A, WNT5B, WNT16, WNT6) up-regulates the activity of Frizzled (protein family) by binding.
  Evidence (PMID 23290138; Homo sapiens): Wnt proteins bind to the frizzled receptors and lrp5/6 co-receptors, and through stabilizing the critical mediator betBeta-catenin, initiate a complex signaling cascade that plays an important role in regulating cell proliferation and differentiation.
- Wnt (protein family) up-regulates LRP5 by binding.
  Evidence (PMID 15578921; Homo sapiens; inferred from 70% family members): Wnt proteins bind to the frizzled receptors and lrp5/6 co-receptors, and through stabilizing the critical mediator betBeta-catenin, initiate a complex signaling cascade that plays an important role in regulating cell proliferation and differentiation.
- Wnt (protein family) up-regulates the activity of LRP6 by binding.
  Evidence (PMID 15578921; Homo sapiens): Wnt proteins bind to the frizzled receptors and lrp5/6 co-receptors, and through stabilizing the critical mediator betBeta-catenin, initiate a complex signaling cascade that plays an important role in regulating cell proliferation and differentiation.
- Wnt (protein family) stabilizes CTNNB1 (indirect).
  Evidence (PMID 17081971): The central player in the canonical Wnt cascade is β-catenin, a cytoplasmic protein whose stability is regulated by the destruction complex.

Genes: ADCY1, APC, AXIN1, CREB1, CSNK1A1, CTNNB1, DAAM1, DKK1, DVL1, FZD1, FZD10, FZD2, FZD3, FZD4, FZD5, FZD6, FZD7, FZD8, FZD9, GNAS, GSK3B, JUN, LEF1, LRP5, LRP6, MAPK8, MYC, PRKACA, RAC1, RHOA, ROCK1, SFRP1, WNT1, WNT10A, WNT10B, WNT11, WNT16, WNT2, WNT2B, WNT3, WNT3A, WNT4, WNT5A, WNT5B, WNT6, WNT7A, WNT7B, WNT8A, WNT8B, WNT9A, WNT9B